The Reticulon (Reticulon) Family (TC 8.A.102)
=============================================

Transporter Classification Database family. Class 8: Accessory Factors Involved in Transport; subclass 8.A: Auxiliary transport proteins.

The Reticulon (Reticulon) Family

Primary plant plasmodesmata (PD) arise at cytokinesis when the new cell plate forms. During this process, fine strands of endoplasmic reticulum (ER) are laid down between enlarging Golgi-derived vesicles to form nascent PD, each pore containing a desmotubule, a membranous rod derived from the cortical ER. Members of the reticulon (RTNLB) family of ER-tubulating proteins in Arabidopsis thaliana play a role in the formation of the desmotubule. RTNLB3 and RTNLB6, two RTNLBs present in the PD proteome, are recruited to the cell plate at late telophase, when primary PD are formed, and remain associated with primary PD in the mature cell wall (Knox et al. 2015). Both RTNLBs show significant colocalization at PD. These RTNLBs are mobile at the edge of the developing cell plate where new wall materials are being delivered, but significantly less mobile at its center, where PD are forming. Reticulons are involved in peroxysomal biogenesis (Mast et al. 2016). Reticulon proteins regulate intracellular trafficing in plants (Lee et al. 2011). RTN3 is directly involved in the ER-constituent trafficking events through dually acting as an essential and important ER-stress sensor, and a trigger for Bcl-2 translocation (Wan et al. 2007).

Reticulons are within a large family of integral membrane proteins that are ubiquitous in eukaryotes and play a key role in functional remodelling of the endoplasmic reticulum membrane. The reticulon family is especially large in plants, with the Arabidopsis thaliana genome containing twenty-one isoforms. Reticulons vary in length but all contain a conserved C-terminal reticulon homology domain (RHD) that associates with membranes. The structure of one small homologue has been modeled (Chow et al. 2018).